Pathway: L-methionine biosynthesis via de novo pathway
Organism: Corynebacterium diphtheriae (strain ATCC 700971 / NCTC 13129 / Biotype gravis)

Class: Amino-acid biosynthesis

Sub-pathway: O-acetyl-L-homoserine from L-homoserine
Step 1 of 1: Homoserine O-acetyltransferase, gene metXA (DIP0623), UniProt Q6NIZ3, EC 2.3.1.31
  L-homoserine + acetyl-CoA = O-acetyl-L-homoserine + CoA [RHEA:13701]
  Location: Cytoplasm
  Function: Transfers an acetyl group from acetyl-CoA to L-homoserine, forming acetyl-L-homoserine.
  Evidence for the pathway: by sequence model
